EC 2.7.8.7: holo-[acyl-carrier-protein] synthase (BRENDA) (part 1 of 5)
BRENDA pathways: lipid metabolism
KEGG pathways: Fatty acid biosynthesis; Pantothenate and CoA biosynthesis
MetaCyc pathways: acyl carrier protein activation; acyl carrier protein metabolism; enterobactin biosynthesis; fatty acid biosynthesis initiation (mitochondria); petrobactin biosynthesis; superpathway of fatty acid biosynthesis initiation

Prescott, D.J.; Vagelos, P.R. Acyl carrier protein (1972), Adv. Enzymol. Relat. Areas Mol. Biol., 36, 269-311.
Organisms: Clostridium kluyveri, Escherichia coli, Rattus norvegicus, Saccharomyces cerevisiae
Protein: rat [Rattus norvegicus]; yeast [Saccharomyces cerevisiae]
Natural substrates and products: CoA + apo-[acyl-carrier protein] <=> adenosine 3',5'-bisphosphate + holo-[acyl-carrier protein] [Escherichia coli, Saccharomyces cerevisiae]
Substrates and products: specificity of the holo-ACP synthetase is not examined in detail, only CoA is the donor of the 4'-phosphopantetheine moiety, dephospho-CoA is essentially inactive [Escherichia coli]
Metals and ions: Mg2+ (maximal activity at 0.025 mM) [Escherichia coli]; CuSO4, CdCl2 and CrCl2 does not stimulate the reaction at any ceoncentration, trivalent metal cations such as FeCl3 or AlCl3 are ineffective [Escherichia coli]
KM: 0.0004 mM for apo-acyl-carrier protein [Escherichia coli]; 0.15 mM for CoA (pH 8.0, 33°C) [Escherichia coli]
Localisation: cytoplasm [Escherichia coli, Saccharomyces cerevisiae, Clostridium kluyveri]
Source tissue: liver [Rattus norvegicus]
Stability: very unstable, markedly protected from inactivation by the presence of half-saturating concentrations of reduced CoA [Escherichia coli]
Purification: partially [Escherichia coli]
Application: analysis (enzyme can be utilized in an assay for apo-ACP in biological material) [Escherichia coli]

Elovson, J.; Vagelos, P.R. Acyl carrier protein. X. Acyl carrier protein synthetase (1968), J. Biol. Chem., 243, 3603-3611.
Organisms: Escherichia coli, Escherichia coli B / ATCC 11303
Natural substrates and products: CoA + apo-[acyl-carrier protein] <=> adenosine 3',5'-bisphosphate + holo-[acyl-carrier protein] (ACP serves as cofactor in the biosynthesis of fatty acids and the biosynthesis of complex lipids) [Escherichia coli, Escherichia coli B / ATCC 11303]
Substrates and products: CoA + apo-[acyl-carrier protein] <=> adenosine 3',5'-bisphosphate + holo-[acyl-carrier protein] (transfers 4'-phosphopantetheine from reduced coenzyme A to acyl carrier proteon apoprotein) [Escherichia coli, Escherichia coli B / ATCC 11303]; specificity of the holo-ACP synthetase is not examined in detail, only CoA is the donor of the 4'-phosphopantetheine moiety, dephospho-CoA is essentially inactive [Escherichia coli, Escherichia coli B / ATCC 11303]
Metals and ions: Mg2+ (requires Mg2+ or Mn2+ for activity, Km for Mg2+ 3.0 mM) [Escherichia coli]; Mn2+ (requires Mn2+ or Mg2+ for activity) [Escherichia coli]
KM: 0.0004 mM for apo-acyl-carrier protein (pH 8.0, 33°C) [Escherichia coli]; 0.002 mM for apo-peptide(1-->74) (pH 8.0, 33°C) [Escherichia coli]; 0.15 mM for CoA (pH 8.0, 33°C) [Escherichia coli]
Specific activity: specific activity 88.0 units/mg protein [Escherichia coli]
pH optimum: 7.5-9 [Escherichia coli]
pH range: 6-11 (about 20% of activity maximum at pH 6.5, about 30% of activity maximum at pH 11.0) [Escherichia coli]

Prescott, D.J.; Elovson, J.; Vagelos, P.R. Acyl carrier protein synthetase (1975), Methods Enzymol., 35B, 95-101.
Organisms: Escherichia coli, Escherichia coli B / ATCC 11303
Natural substrates and products: CoA + apo-[acyl-carrier protein] <=> adenosine 3',5'-bisphosphate + holo-[acyl-carrier protein] [Escherichia coli, Escherichia coli B / ATCC 11303]
Substrates and products: CoA-[4'-phosphopantetheine] + apo-peptide(1->74) -> ? [Escherichia coli, Escherichia coli B / ATCC 11303]
Metals and ions: Mg2+ [Escherichia coli]; Mn2+ [Escherichia coli]; Ca2+, Fe2+, Co2+ and Zn2+ are ineffective, inhibitory or both, at intermediate and high concentrations [Escherichia coli]
Inhibitors (-): apo-acyl-carrier protein (substrate inhibition) [Escherichia coli]; no substrate inhibition by apo-peptide(1--74) [Escherichia coli]
KM: 0.00055 mM for apo-acyl-carrier protein (pH 8.0, 33°C) [Escherichia coli]; 0.002 mM for apo-peptide(1-->74) [Escherichia coli]; 0.15 mM for CoA (pH 8.0, 33°C) [Escherichia coli]
Specific activity: 0.0079 µmol/min/mg [Escherichia coli]
Molecular weight: 50000 Da (gel filtration, sucrose density gradient sedimentation) [Escherichia coli]
pH optimum: 7.5-9 [Escherichia coli]
Stability: stable when CoA is present at half-saturating concentrations [Escherichia coli]
Storage: -196°C, stored in liquid nitrogen, enzyme maintains full activity for at least 1 year [Escherichia coli]

Werkmeister, K.; Wieland, F.; Schweizer, E. Coenzyme A: fatty acid synthetase apoenzyme 4-phosphopantetheine transferase in yeast (1980), Biochem. Biophys. Res. Commun., 96, 483-490.
Organisms: Saccharomyces cerevisiae
Protein: yeast
Natural substrates and products: CoA + apo-[acyl-carrier protein] <=> adenosine 3',5'-bisphosphate + holo-[acyl-carrier protein]
Purification: purified as fatty acid synthetase complex

Elhussein, S.A.; Miernyk, J.A.; Ohlrogge, J.B. Plant holo-(acyl carrier protein) synthase (1988), Biochem. J., 252, 39-45.
Organisms: Ricinus communis, Spinacia oleracea
Protein: castor-oil-seed, L. cv. Baker 296 [Ricinus communis]; spinach, L. cv. 424 [Spinacia oleracea]
Natural substrates and products: CoA + apo-[acyl-carrier protein] <=> adenosine 3',5'-bisphosphate + holo-[acyl-carrier protein] [Spinacia oleracea, Ricinus communis]
Substrates and products: specificity of the holo-ACP synthetase is not examined in detail, only CoA is the donor of the 4'-phosphopantetheine moiety, dephospho-CoA is essentially inactive [Spinacia oleracea]
Metals and ions: Mg2+ (requires Mg2+ or Mn2+ for activity, Km for Mg2+ 3.0 mM) [Spinacia oleracea]
Inhibitors (-): 3',5'-ADP (inhibited in vitro by the reaction product) [Spinacia oleracea]
KM: 0.002 mM for apo-acyl-carrier protein (pH 8.0, 37°C) [Spinacia oleracea]; 0.072 mM for apo-acyl-carrier protein (pH 8.0, 37°C) [Spinacia oleracea]
Localisation: cytosol [Spinacia oleracea, Ricinus communis]
Source tissue: endosperm [Ricinus communis]; leaf [Spinacia oleracea]; seed [Ricinus communis]
pH optimum: 8.2 [Spinacia oleracea]
pH range: 7-8.8 (half maximal activity at pH 7.4) [Spinacia oleracea]
Stability: quite heat labile, unstable during chromatographic procedures intended for its purification, can only be partially overcome by Mg2+ and dithiothreitol, addition of ethylene glycol, glycerol, EDTA or proteinase inhibitors failed to stabilize the plant enzyme [Spinacia oleracea]
Purification: partially [Spinacia oleracea]

Yang, L.M.; Fernandez, M.D.; Lamppa, G.K. Acyl carrier protein (ACP) import into chloroplasts. Covalent modification by a stromal holoACP synthase is stimulated by exogenously added CoA and inhibited by adenosine 3',5'-bisphosphate (1994), Eur. J. Biochem., 224, 743-750.
Organisms: Spinacia oleracea, Spinacia oleracea Melody
Protein: Melody [Spinacia oleracea, Spinacia oleracea Melody]
Natural substrates and products: CoA + apo-[acyl-carrier protein] <=> adenosine 3',5'-bisphosphate + holo-[acyl-carrier protein] [Spinacia oleracea, Spinacia oleracea Melody]
Activators (+): CoA (stimulates the holoACP synthase reaction within the intact organelle) [Spinacia oleracea]
Inhibitors (-): 3',5'-ADP [Spinacia oleracea]
Localisation: chloroplast [Spinacia oleracea]; cytoplasm [Spinacia oleracea]; cytosol [Spinacia oleracea]
Purification: partially [Spinacia oleracea]

Lambalot, R.H.; Walsh, C.T. Cloning, overproduction, and characterization of the Escherichia coli holo-acyl carrier protein synthase (1995), J. Biol. Chem., 270, 24658-24661.
Organisms: Escherichia coli
Natural substrates and products: CoA + apo-[acyl-carrier protein] <=> adenosine 3',5'-bisphosphate + holo-[acyl-carrier protein]
Specific activity: 0.0012 µmol/min/mg (wild-type); 0.32 µmol/min/mg (recombinant Escherichia coli BL21(DE3)pDPJ)
Subunits: homodimer (2 * 14000, SDS-PAGE)
Molecular weight: 14000 Da (2 * 14000, SDS-PAGE); 28000 Da
Cloning: gene acpP cloned and overproduced from recombinant Escherichia coli BL21(DE3)pDPJ
Names used: AcpS

Revill, W.P.; Bibb, M.J.; Hopwood, D.A. Relationships between fatty acid and polyketide synthases from Streptomyces coelicolor A3(2): characterization of the fatty acid synthase acyl carrier protein (1996), J. Bacteriol., 178, 5660-5667.
Organisms: Streptomyces coelicolor, Streptomyces coelicolor A3(2)
Protein: A3(2) [Streptomyces coelicolor, Streptomyces coelicolor A3(2)]
Natural substrates and products: CoA + apo-[acyl-carrier protein] -> adenosine 3',5'-bisphosphate + holo-[acyl-carrier protein] (functional activation of ACP in the fatty acid biosynthesis pathway) [Streptomyces coelicolor, Streptomyces coelicolor A3(2)]; CoA + apo-[acyl-carrier protein] -> adenosine 3',5'-bisphosphate + holo-[acyl-carrier protein] (enzyme subunit required for both fatty acid and polyketide biosynthesis thought to be a single malonyltransferase) [Streptomyces coelicolor, Streptomyces coelicolor A3(2)]; CoA + apo-[acyl-carrier protein] -> adenosine 3',5'-bisphosphate + holo-[acyl-carrier protein] (plays a role in polyketide biosynthesis) [Streptomyces coelicolor, Streptomyces coelicolor A3(2)]
Cloning: acpP gene cloned, sequenced and expressed in Escherichia coli [Streptomyces coelicolor]
Names used: (FAS)ACP [Streptomyces coelicolor]

Gehring, A.M.; Lambalot, R.H.; Vogel, K.W.; Drueckhammer, D.G.; Walsh, C.T. Ability of Streptomyces spp. acyl carrier proteins and coenzyme A analogs to serve as substrates in vitro for E. coli holo-ACP synthase (1997), Chem. Biol., 4, 17-24.
Organisms: Escherichia coli
Natural substrates and products: CoA + apo-[acyl-carrier protein] <=> adenosine 3',5'-bisphosphate + holo-[acyl-carrier protein]
Substrates and products: acetonyldethio-CoA + apo-[acyl-carrier protein] <=> ? + holo-[acyl-carrier protein]; CoA + apo-[acyl-carrier protein] <=> adenosine 3',5'-bisphosphate + holo-[acyl-carrier protein] (Streptomycess sp. acyl carrier proteins and coenzyme A analogs also serves as substrates for holo-ACP synthase in vitro); CoA + apo-[Streptomyces sp. frenolicin-acyl-carrier protein] <=> adenosine 3',5'-bisphosphate + holo-[Streptomyces sp. frenolicin-acyl-carrier protein]; CoA + apo-[Streptomyces sp. granaticin-acyl-carrier protein] <=> adenosine 3',5'-bisphosphate + holo-[Streptomyces sp. granaticin-acyl-carrier protein]; CoA + apo-[Streptomyces sp. oxytetracycline-acyl-carrier protein] <=> adenosine 3',5'-bisphosphate + holo-[Streptomyces sp. oxytetracycline-acyl-carrier protein]; CoA + apo-[Streptomyces sp. tetracenomycin-acyl-carrier protein(His6)] <=> adenosine 3',5'-bisphosphate + holo-[Streptomyces sp. tetracenomycin-acyl-carrier protein(His6)]; desulfo-CoA + apo-[acyl-carrier protein] <=> ? + holo-[acyl-carrier protein]; desulfoCoA + apo-[Streptomyces sp. oxytetracycline-acyl-carrier protein] <=> ? + holo-[Streptomyces sp. oxytetracycline-acyl-carrier protein]; homocysteamine-CoA + apo-[acyl-carrier protein] <=> ? + holo-[acyl-carrier protein]
Inhibitors (-): apo-acyl-carrier protein
Ki: 0.0006 mM for apo-[Streptomyces sp. granaticin-acyl-carrier protein] (pH 7.0, 37°C, E. coli ACP); 0.002 mM for apo-acyl-carrier protein (pH 7.0, 37°C, E. coli ACP); 0.054 mM for apo-[Streptomyces sp. frenolicin-acyl-carrier protein] (pH 7.0, 37°C, E. coli ACP)
KM: 0.002 mM for apo-acyl-carrier protein (pH 7.0, 37°C, Escherichia coli acyl carrier protein); 0.005 mM for apo-[Streptomyces sp. granaticin-acyl-carrier protein] (pH 7.0, 37°C, Escherichia coli acyl carrier protein); 0.012 mM for apo-[Streptomyces sp. frenolicin-acyl-carrier protein] (pH 7.0, 37°C, Escherichia coli acyl carrier protein); 0.022 mM for apo-[Streptomyces sp. tetracenomycin-acyl-carrier protein(His6)] (pH 7.0, 37°C, Escherichia coli acyl carrier protein); 0.039 mM for apo-[Streptomyces sp. oxytetracycline-acyl-carrier protein] (pH 7.0, 37°C, Escherichia coli acyl carrier protein)
kcat: 0.09 s-1 for apo-[Streptomyces sp. tetracenomycin-acyl-carrier protein(His6)] (pH 7.0, 37°C, E. coli ACP); 0.167 s-1 for apo-[Streptomyces sp. oxytetracycline-acyl-carrier protein] (pH 7.0, 37°C, E. coli ACP); 0.317 s-1 for apo-[Streptomyces sp. frenolicin-acyl-carrier protein] (pH 7.0, 37°C, E. coli ACP); 0.5 s-1 for apo-[Streptomyces sp. granaticin-acyl-carrier protein] (pH 7.0, 37°C, E. coli ACP); 1.33-1.67 s-1 for apo-acyl-carrier protein (pH 7.0, 37°C, E. coli ACP)

Lambalot, R.H.; Walsh, C.T. Holo-[acyl-carrier-protein] synthase of Escherichia coli (1997), Methods Enzymol., 279, 254-262.
Organisms: Escherichia coli
Natural substrates and products: CoA + apo-[acyl-carrier protein] <=> adenosine 3',5'-bisphosphate + holo-[acyl-carrier protein]
Substrates and products: CoA + apo-[acyl-carrier protein] <=> adenosine 3',5'-bisphosphate + holo-[acyl-carrier protein] (Dcp from Lactobacillus casei, NodF from Rhizobium leguminosarum and several polyketide synthase ACPs from Streptomyces sp. also serves as substrates)
Metals and ions: Mg2+
KM: 0.001 mM for apo-acyl-carrier protein (pH 8.8, 37°C); 0.05 mM for CoA (pH 8.8, 37°C)
kcat: 1.17 s-1 for apo-acyl-carrier protein (pH 8.8, 37°C)
Specific activity: 0.32 µmol/min/mg (recombinant Escherichia coli BL21(DE3)pACPS1)
Subunits: homodimer (2 * 18470, calculated from molar extinction coefficient by the method of Gill and von Hippel); homodimer (2 * 14053, calculated from nucleotide sequence)
Molecular weight: 14053 Da (2 * 14053, calculated from nucleotide sequence); 18470 Da (2 * 18470, calculated from molar extinction coefficient by the method of Gill and von Hippel); 28000 Da (gel filtration)
pI: 9.25 (calculated from molar extinction coefficient by the method of Gill and von Hippel)
Cloning: recombinant ACP synthase overproduced in Escherichia coli BL21(DE3)pACPS1
Purification: recombinant enzyme, expressed in Escherichia coli BL21(DE3)pACPS1

Stuible, H.P.; Meier, S.; Schweizer, E. Identification, isolation and biochemical characterization of a phosphopantetheine:protein transferase that activates the two type-I fatty acid synthases of Brevibacterium ammoniagenes (1997), Eur. J. Biochem., 248, 481-487.
Organisms: Corynebacterium ammoniagenes
Natural substrates and products: CoA + apo-[acyl-carrier protein] <=> adenosine 3',5'-bisphosphate + holo-[acyl-carrier protein]
Metals and ions: Mg2+
Specific activity: 0.32 µmol/min/mg (recombinant apo-enzyme, expressed in Escherichia coli DH5alpha)
Cloning: PPT1 cloned and expressed in Escherichia coli DH5alpha
Purification: recombinant enzyme, expressed in Escherichia coli DH5alpha
Names used: phosphopantetheine:protein transferase; PPTase; type-I fatty acid synthase FAS-A

Quadri, L.E.; Weinreb, P.H.; Lei, M.; Nakano, M.M.; Zuber, P.; Walsh, C.T. Characterization of Sfp, a Bacillus subtilis phosphopantetheinyl transferase for peptidyl carrier protein domains in peptide synthetases (1998), Biochemistry, 37, 1585-1595.
Organisms: Bacillus subtilis
Natural substrates and products: CoA + apo-[acyl-carrier protein] <=> adenosine 3',5'-bisphosphate + holo-[acyl-carrier protein] (enzyme Sfp required for production of the lipoheptapeptide antibiotic surfactin)
Substrates and products: acetonyldethio-CoA + apo-[acyl-carrier protein] <=> ? + holo-[acyl-carrier protein]; acetyl-CoA + apo-[acyl-carrier protein] <=> CoA + acetyl-[acyl-carrier protein]; benzoyl-CoA + apo-[acyl-carrier protein] <=> CoA + benzoyl-[acyl-carrier protein]; CoA + apo-[acyl-carrier protein] <=> adenosine 3',5'-bisphosphate + holo-[acyl-carrier protein]; CoA + apo-[EntB-ArCP-H6 E. coli] <=> ? + holo-[acyl-carrier protein]; CoA + apo-[Lys2-PCP-H6 Saccharomyces cerevisiae] <=> ? + holo-[acyl-carrier protein]; CoA + apo-[PCPH6SrfB1.18] <=> ? + holo-[acyl-carrier protein]; CoA + apo-[PCPH6SrfB2.18] <=> ? + holo-[acyl-carrier protein]; CoA-[4'-phosphopantetheine] + apo-[EntB-ArCP-H6 Escherichia coli] -> ?; desulfo-CoA + apo-[acyl-carrier protein] <=> ? + holo-[acyl-carrier protein]; homocysteamine-CoA + apo-[acyl-carrier protein] <=> ? + holo-[acyl-carrier protein]; 3'-dephospho-CoA is no substrate; phenylacetyl-CoA + apo-[acyl-carrier protein] <=> ? + holo-[acyl-carrier protein]
Inhibitors (-): no substantial inhibition of Sfp by apo-[PCPH6SrfB1.18]
KM: 0.0018 mM for apo-[PCPH6SrfB2.18] (pH 6.0, 37°C); 0.005 mM for apo-[Lys2-PCP-H6 Saccharomyces cerevisiae] (pH 6.0, 37°C); 0.006 mM for apo-acyl-carrier protein (pH 6.0, 37°C); 0.007 mM for CoA (pH 6.0, 37°C); 0.016 mM for apo-[EntB-ArCP-H6 Escherichia coli] (pH 6.0, 37°C)
kcat: 0.0967 s-1 for apo-acyl-carrier protein (pH 6.0, 33°C); 0.933 s-1 for apo-[PCPH6SrfB2.18] (pH 6.0, 37°C); 1.08 s-1 for apo-[EntB-ArCP-H6 Escherichia coli] (pH 6.0, 37°C); 1.17 s-1 for apo-[Lys2-PCP-H6 Saccharomyces cerevisiae] (pH 6.0, 37°C); 1.7 s-1 for apo-acyl-carrier protein (pH 6.0, 37°C); 1.73 s-1 for apo-[PCPH6SrfB1.18] (pH 6.0, 37°C)
Variants: D107A (site-directed mutagenesis of the sfp gene, constructed using the SOE method); D107E (site-directed mutagenesis of the sfp gene, constructed using the SOE method); E151A (site-directed mutagenesis of the sfp gene, constructed using the SOE method); G105A (site-directed mutagenesis of the sfp gene, constructed using the SOE method); G105D (site-directed mutagenesis of the sfp gene, constructed using the SOE method); K155A (site-directed mutagenesis of the sfp gene, constructed using the SOE method); W147A (site-directed mutagenesis of the sfp gene, constructed using the SOE method); W147F (site-directed mutagenesis of the sfp gene, constructed using the SOE method)
pH optimum: 6
pH range: 4.5-8.5 (less than 20% of maximum activity at both pH 5.0 and 7.0, 50% of activity maximum at pH 5.5 and pH 6.8)
Cloning: cloned in Escherichia coli DH5alpha and overexpressed in Escherichia coli MV1190/pUC8-Sfp
Purification: recombinant enzyme, expressed in Escherichia coli MV1190/pUC8-Sfp
Names used: phosphopantetheinyl transferase; PPTase; Sfp; surfactin synthetase

Stuible, H.P.; Meier, S.; Wagner, C.; Hannappel, E.; Schweizer, E. A novel phosphopantetheine:protein transferase activating yeast mitochondrial acyl carrier protein (1998), J. Biol. Chem., 273, 22334-22339.
Organisms: Saccharomyces cerevisiae
Protein: PPT2 (Q12036) (yeast)
Natural substrates and products: CoA + apo-[acyl-carrier protein] <=> adenosine 3',5'-bisphosphate + holo-[acyl-carrier protein]
Cofactors: 4'-phosphopantetheine (prosthetic group)
Localisation: cytoplasm; mitochondrion (isoenzyme, mutational loss of mitochondrial ACP has no effect on bulk cellular fatty acid synthesis)
Molecular weight: 20320 Da (mitochondrial isoenzyme, calculated from open reading frame); 21000 Da (mitochondrial isoenzyme, SDS-PAGE)
Cloning: open reading frame YPL148C is the potential mitochondrial PPTase gene, expressed in Escherichia coli and Saccharomyces cerevisiae
Names used: cytoplasmic type I FAS multienzyme; mitochondrial type II fatty acid synthase; PPTase

Chirgadze, N.Y.; Briggs, S.L.; McAllister, K.A.; Fischl, A.S.; Zhao, G. Crystal structure of Streptococcus pneumoniae acyl carrier protein synthase: an essential enzyme in bacterial fatty acid biosynthesis (2000), EMBO J., 19, 5281-5287.
Organisms: Streptomyces pneumoniae
Natural substrates and products: CoA + apo-[acyl-carrier protein] <=> adenosine 3',5'-bisphosphate + holo-[acyl-carrier protein] (transfer of acyl fatty acid intermediates during biosynthesis of fatty acids and lipids in the cell)
Substrates and products: CoA + apo-[acyl-carrier protein] <=> adenosine 3',5'-bisphosphate + holo-[acyl-carrier protein]
Subunits: trimer
Cloning: sequenced
Application: medicine (enzyme plays an important role in bacterial fatty acid and lipid biosynthesis, making it an attractive target for therapeutic intervention, drug design by identifying inhibitors with potential antibacterial activity)
Names used: AcpS

Flugel, R.S.; Hwangbo, Y.; Lambalot, R.H.; Cronan, J.E., Jr.; Walsh, C.T. Holo-(acyl carrier protein) synthase and phosphopantetheinyl transfer in Escherichia coli (2000), J. Biol. Chem., 275, 959-968.
Organisms: Escherichia coli, no activity in Escherichia coli, no activity in Escherichia coli MP4
Protein: K-12 derivatives [Escherichia coli]; denoted acpS1 gene [no activity in Escherichia coli, no activity in Escherichia coli MP4]
Natural substrates and products: CoA + apo-[acyl-carrier protein] <=> adenosine 3',5'-bisphosphate + holo-[acyl-carrier protein] [Escherichia coli]
Substrates and products: mutant ACP in which the target serine 36 has been mutated to a threonine residue is an inactive substrate for phosphopantetheinylation [Escherichia coli]
Metals and ions: Mg2+ [Escherichia coli]
Inhibitors (-): apo-acyl-carrier protein (mutant ACP in which the target serine 36 has been mutated to a threonine residue is an inhibitor as well as an inactive substrate) [Escherichia coli]
KM: 0.0015 mM for apo-acyl-carrier protein (pH 8.8, 37°C) [Escherichia coli]; 0.05 mM for CoA (pH 8.8, 37°C) [Escherichia coli]
kcat: 1.03 s-1 for apo-acyl-carrier protein (pH 8.8, 37°C, 250 mM NaCl) [Escherichia coli]; 1.08 s-1 for apo-acyl-carrier protein (pH 8.8, 37°C) [Escherichia coli]
Cloning: gene acpS cloned and expressed in Escherichia coli BL21(DE3) [Escherichia coli]
Names used: AcpS [Escherichia coli]

McAllister, K.A.; Peery, R.B.; Meier, T.I.; Fischl, A.S.; Zhao, G. Biochemical and molecular analyses of the Streptococcus pneumoniae acyl carrier protein synthase, an enzyme essential for fatty acid biosynthesis (2000), J. Biol. Chem., 275, 30864-30872.
Organisms: Streptomyces pneumoniae
Protein: acpS (P0A2W7) (acpS (P0A2W7): apcS gene, open reading frame starting at the second Met codon)
Natural substrates and products: CoA + apo-[acyl-carrier protein] <=> adenosine 3',5'-bisphosphate + holo-[acyl-carrier protein] (transfer of acyl fatty acid intermediates during biosynthesis of fatty acids and lipids in the cell)
Substrates and products: acetoacetyl-CoA + apo-[acyl-carrier protein] <=> ? + holo-[acyl-carrier protein]; acetyl-CoA + apo-[acyl-carrier protein] <=> CoA + acetyl-[acyl-carrier protein]; CoA + apo-[acyl-carrier protein] <=> adenosine 3',5'-bisphosphate + holo-[acyl-carrier protein]; desulfo-CoA + apo-[acyl-carrier protein] <=> ? + holo-[acyl-carrier protein]; malonyl-CoA + apo-[acyl-carrier protein] <=> ? + holo-[acyl-carrier protein]; dephospho-CoA is no substrate
Activators (+): apo-acyl-carrier protein (significantly stimulating above 0.01 mM)
Inhibitors (-): 3',5'-ADP (product inhibition); apo-acyl-carrier protein (slight inhibition at 0.005-0.01 mM)
Ki: 0.006 mM for 3',5'-ADP (pH 7.0, 37°C)
KM: 0.0005 mM for apo-acyl-carrier protein (pH 7.0, 37°C); 0.0013 mM for apo-acyl-carrier protein (pH 7.0, 37°C, trichloroacetic acid precipitation method); 0.0071 mM for CoA (pH 7.0, 37°C, trichloroacetic acid precipitation method); 0.0115 mM for CoA (pH 7.0, 37°C)
Subunits: trimer (3 * 13390, homotrimer, mass spectrometric analysis); trimer (3 * 10400, homotrimer, SDS-PAGE)
Molecular weight: 10400 Da (3 * 10400, homotrimer, SDS-PAGE); 13390 Da (AcpS, calculated from predicted amino acid sequence); 13390 Da (AcpS, mass spectrometric analysis); 38000 Da (purified AcpS, gel filtration); 39000 Da (AcpS, sedimentation analysis); 41000 Da (AcpS, native homotrimer, predicted from nucleotide sequence); 53000 Da (gel filtration)
pH optimum: 6.5
Temperature optimum: 45-50 °C
Thermal stability: 22-65 °C (stable in this range)
Cloning: genes acpS and acpP cloned and overexpressed in Escherichia coli, acpS complements an Escherichia coli mutant
Purification: recombinant enzyme
Names used: AcpS; type II fatty acid synthase system

Parris, K.D.; Lin, L.; Tam, A.; Mathew, R.; Hixon, J.; Stahl, M.; Fritz, C.C.; Seehra, J.; Somers, W.S. Crystal structures of substrate binding to Bacillus subtilis holo-(acyl carrier protein) synthase reveal a novel trimeric arrangement of molecules resulting in three active sites (2000), Structure Fold. Des., 8, 883-895.
Organisms: Bacillus subtilis
Natural substrates and products: CoA + apo-[acyl-carrier protein] <=> adenosine 3',5'-bisphosphate + holo-[acyl-carrier protein] (functional activation of ACP in the fatty acid biosynthesis pathway)
Substrates and products: CoA + apo-[acyl-carrier protein] <=> adenosine 3',5'-bisphosphate + holo-[acyl-carrier protein]
Variants: G113Q (site-directed mutagenesis); I5R (site-directed mutagenesis); Q113R (site-directed mutagenesis)
Subunits: trimer
Names used: AcpS

Flaman, A.S.; Chen, J.M.; Van Iderstine, S.C.; Byers, D.M. Site-directed mutagenesis of acyl carrier protein (ACP) reveals amino acid residues involved in ACP structure and acyl-ACP synthetase activity (2001), J. Biol. Chem., 276, 35934-35939.
Organisms: Vibrio harveyi
Protein: acpP (P0A2W3) (acpP gene)
Natural substrates and products: CoA + apo-[acyl-carrier protein] <=> adenosine 3',5'-bisphosphate + holo-[acyl-carrier protein]
Substrates and products: Escherichia coli ACP and mutant ACP proteins rACP, V12G, F50A, I54L, I154V, A59G and Y71A are substrates, mutant I54A is no substrate
Metals and ions: Mg2+
KM: 0.003 mM for apo-acyl-carrier protein (pH 7.8, 37°C, mutant acyl carrier protein Y71A); 0.0073 mM for apo-acyl-carrier protein (pH 7.8, 37°C, mutant acyl carrier protein V12G); 0.0079 mM for apo-acyl-carrier protein (pH 7.8, 37°C); 0.0087 mM for apo-acyl-carrier protein (pH 7.8, 37°C, r acyl carrier protein); 0.0094 mM for apo-acyl-carrier protein (pH 7.8, 37°C, Escherichia coli acyl carrier protein); 0.013 mM for apo-acyl-carrier protein (pH 7.8, 37°C, mutant acyl carrier protein A59G); 0.017 mM for apo-ACP (pH 7.8, 37°C, mutant acyl carrier protein F50A); 0.029 mM for apo-acyl-carrier protein (pH 7.8, 37°C, mutant acyl carrier protein I54L); 0.035 mM for apo-ACP (pH 7.8, 37°C, mutant ACP I54V)
Cloning: acpP gene amplified from a genomic Vibrio harveyi library by PCR, cloned and transformed in to Escherichia coli Bl-21
Application: biotechnology (mutant ACPs will be valuable in dissecting the structure-function relationships of ACP and its participation in synthesis and regulation of fatty acid, phospholipids, and other products of medical and biotechnological importance)

Gaitatzis, N.; Hans, A.; Mueller, R.; Beyer, S. The mtaA gene of the myxothiazol biosynthetic gene cluster from Stigmatella aurantiaca DW4/3-1 encodes a phosphopantetheinyl transferase that activates polyketide synthases and polypeptide synthetases (2001), J. Biochem., 129, 119-124.
Organisms: Stigmatella aurantiaca
Protein: mtaA (Q9RFL1) (gene mtaA)
Natural substrates and products: CoA + apo-[acyl-carrier protein] <=> adenosine 3',5'-bisphosphate + holo-[acyl-carrier protein]
Substrates and products: activates polyketide synthases and polypetide synthases, processes an aryl carrier protein domain ArCP, derived from the enterobactin synthetase of Escherichia coli, as well as a peptidyl carrier protein domain from a polypeptide synthase of yet unknown function from Sorangium cellulosum
Cloning: mtaA gene of myxothiazol biosyntheic gene cluster, heterlogous coexpression with an acyl carrier protein domain in Escherichia coli XL1blue
Application: molecular biology (MtaA should be a usefool tool for activating heterologously expressed polyketide synthase and nonribosomal polyketide synthase systems)
Names used: 4'-phosphopantetheinyl transferase; 4'-PP transferase

Sanchez, C.; Du, L.; Edwards, D.J.; Toney, M.D.; Shen, B. Cloning and characterization of a phosphopantetheinyl transferase from Streptomyces verticillus ATCC15003, the producer of the hybrid peptide-polyketide antitumor drug bleomycin (2001), Chem. Biol., 8, 725-738.
Organisms: Streptomyces verticillus, Streptomyces verticillus ATCC 15003
Protein: svp (Q9F0Q6) (strain ATCC15003, nucleotide sequence of the svp locus) [Streptomyces verticillus, Streptomyces verticillus ATCC 15003]
Natural substrates and products: CoA + apo-[acyl-carrier protein] <=> adenosine 3',5'-bisphosphate + holo-[acyl-carrier protein] [Streptomyces verticillus, Streptomyces verticillus ATCC 15003]
Substrates and products: CoA + apo-[peptidyl carrier protein] <=> adenosine 3',5'-bisphosphate + holo-[peptidyl-carrier protein] [Streptomyces verticillus, Streptomyces verticillus ATCC 15003]; posttranslational modification of carrier proteins, capable of modifying both type I and type II acyl carrier proteins and peptidyl carrier proteins, even form other Streptomyces sp. [Streptomyces verticillus, Streptomyces verticillus ATCC 15003]
KM: 0.0031 mM for apo-[peptidyl carrier protein] (pH 8.0, 37°C) [Streptomyces verticillus]; 0.0039 mM for apo-[peptidyl carrier protein] (pH 8.0, 37°C) [Streptomyces verticillus]
kcat: 0.183 s-1 for apo-[peptidyl carrier protein] (pH 8.0, 37°C, substrate BlmI) [Streptomyces verticillus]; 1.43 s-1 for apo-[peptidyl carrier protein] (pH 8.0, 37°C, substrate TcmM) [Streptomyces verticillus]
Subunits: monomer (1 * 31000, SDS-PAGE) [Streptomyces verticillus]
Molecular weight: 26830 Da (calculated from amino acid sequence of His6-tagged svp) [Streptomyces verticillus]; 31000 Da (1 * 31000, SDS-PAGE) [Streptomyces verticillus]; 31600 Da (gel filtration) [Streptomyces verticillus]
pH optimum: 6.5-7 [Streptomyces verticillus]
Cloning: svp gene cloned into pQE-70 and overproduced in Escherichia coli M15(pREP4) [Streptomyces verticillus]
Purification: recombinant enzyme, expressed in Escherichia coli [Streptomyces verticillus]
Application: medicine (producer of the hybrid peptide-polyketide antitumor drug bleomycin) [Streptomyces verticillus]
Names used: PPTase [Streptomyces verticillus]

Chopra, S.; Singh, S.K.; Sati, S.P.; Ranganathan, A.; Sharma, A. Expression, purification, crystallization and preliminary X-ray analysis of the acyl carrier protein synthase (acpS) from Mycobacterium tuberculosis (2002), Acta Crystallogr. Sect. D, 58, 179-181.
Organisms: Mycobacterium tuberculosis
Natural substrates and products: CoA + apo-[acyl-carrier protein] <=> adenosine 3',5'-bisphosphate + holo-[acyl-carrier protein]
Crystal structure: crystallized by vapour-diffusion method, crystals belong to space group R3, with unit cell parameters a = b = 68.53, c = 85.9 A

Mofid, M.R.; Finking, R.; Marahiel, M.A. Recognition of hybrid peptidyl carrier proteins/acyl carrier proteins in nonribosomal peptide synthetase modules by the 4'-phosphopantetheinyl transferases AcpS and Sfp (2002), J. Biol. Chem., 277, 17023-17031.
Organisms: Bacillus subtilis
Natural substrates and products: CoA + apo-[acyl-carrier protein] <=> adenosine 3',5'-bisphosphate + holo-[acyl-carrier protein]
Substrates and products: CoA + apo-[peptidyl carrier protein] <=> adenosine 3',5'-bisphosphate + holo-[peptidyl-carrier protein]; Sfp type exhibits an extraordinarily broad substrate specificity
KM: 0.0002 mM for apo-acyl-carrier protein (pH 8.8, 37°C, isoenzyme AcpS, 0.002-0.008 mM substrate); 0.0014 mM for apo-acyl-carrier protein (pH 8.8, 37°C, isoenzyme Sfp, 0.002-0.008 mM substrate); 0.00445 mM for apo-peptidyl carrier protein (pH 8.8, 37°C, isoenzyme Sfp); 0.0216 mM for apo-peptidyl carrier protein (pH 8.8, 37°C, isoenzyme AcpS, apo-hPCP); 0.026 mM for apo-peptidyl carrier protein (pH 8.8, 37°C, isoenzyme Sfp, apo-hPCP); 0.038 mM for apo-ACP (pH 8.8, 37°C, isoenzyme Sfp, 0.02-0.2 mM substrate); 0.068 mM for apo-ACP (pH 8.8, 37°C, isoenzyme AcpS, 0.02-0.2 mM substrate)
kcat: 0.0283 s-1 for apo-acyl-carrier protein (pH 8.8, 37°C, isoenzyme Sfp, 0.002-0.008 mM substrate); 0.208 s-1 for apo-acyl-carrier protein (pH 8.8, 37°C, isoenzyme Sfp, 0.02-0.2 mM substrate); 0.239 s-1 for apo-peptidyl carrier protein (pH 8.8, 37°C, isoenzyme AcpS, apo-hPCP); 0.367 s-1 for apo-acyl-carrier protein (pH 8.8, 37°C, isoenzyme AcpS, 0.002-0.008 mM substrate); 1.6 s-1 for apo-peptidyl carrier protein (pH 8.8, 37°C, isoenzyme Sfp); 1.6 s-1 for apo-peptidyl carrier protein (pH 8.8, 37°C, isoenzyme Sfp, apo-hPCP); 2.08 s-1 for apo-acyl-carrier protein (pH 8.8, 37°C, isoenzyme AcpS, 0.02-0.2 mM substrate)
Subunits: monomer (isoenzyme AcpS); trimer (isoenzyme Sfp)
Crystal structure: co-crystallized with CoA and ACP
Cloning: sfp and acpS cloned and overproduced in Escherichia coli M15
Purification: recombinant isoenzymes AcpS and Sfp, expressed in Escherichia coli